retigabine
Type: synthetic organic, approved drug

Targets:
Kv7.2 [KCNQ2] (allosteric modulator, activation, non-selective; pEC50 5.6; human; PMID 11466425, 32884139)
Kv7.3 [KCNQ3] (activator, non-selective; pEC50 6.2; human; PMID 11466425)
Kv7.4 [KCNQ4] (activator, non-selective; pEC50 5.2; human; PMID 11466425)
Kv7.5 [KCNQ5] (activator, non-selective; pEC50 5.0; human; PMID 11890900)